trans-2-(2-nitrovinyl)furan
Rattus norvegicus, Comparative Toxicogenomics Database, MeSH C517823

Trans-2-(2-nitrovinyl)furan results in decreased activity of protein:
- Cat, Gsr (PMID 25388540)

Trans-2-(2-nitrovinyl)furan affects the activity of protein:
- Gpt (PMID 25388540)

Effects on cell and tissue processes:
- trans-2-(2-nitrovinyl)furan results in decreased alkaline phosphatase activity, in Liver (PMID 25388540)
- trans-2-(2-nitrovinyl)furan results in decreased alkaline phosphatase activity, in Kidney (PMID 25388540)
- trans-2-(2-nitrovinyl)furan results in increased alkaline phosphatase activity, in Serum (PMID 25388540)
- trans-2-(2-nitrovinyl)furan results in increased cellular response to DNA damage stimulus (PMID 25388540)
- trans-2-(2-nitrovinyl)furan results in decreased D-alanine:2-oxoglutarate aminotransferase activity, in Liver (PMID 25388540)
- trans-2-(2-nitrovinyl)furan results in decreased D-alanine:2-oxoglutarate aminotransferase activity, in Kidney (PMID 25388540)
- trans-2-(2-nitrovinyl)furan results in increased D-alanine:2-oxoglutarate aminotransferase activity, in Serum (PMID 25388540)
- trans-2-(2-nitrovinyl)furan results in decreased glutathione peroxidase activity, in Liver (PMID 25388540)
- trans-2-(2-nitrovinyl)furan results in decreased glutathione peroxidase activity, in Kidney (PMID 25388540)
- trans-2-(2-nitrovinyl)furan results in increased lipid catabolic process (PMID 25388540)
- trans-2-(2-nitrovinyl)furan results in increased protein oxidation (PMID 25388540)
- trans-2-(2-nitrovinyl)furan results in decreased superoxide dismutase activity, in Liver (PMID 25388540)
- trans-2-(2-nitrovinyl)furan results in decreased superoxide dismutase activity, in Kidney (PMID 25388540)
